A drug

## Properties
Formula: C23H24F2N2O5
Exact mass: 446.1653
Mol weight: 446.44

## Efficacy
Anti-inflammatory, Phosphodiesterase IV inhibitor

## Targets
PDE4

## Pathways of the targets
Purine metabolism (hsa00230)
cAMP signaling pathway (hsa04024)

## Class
Dermatological agent
DG03243  Atopic dermatitis agent

The drug described above: Difamilast (JAN/USAN)
KEGG drug D11314
Also called: Moizerto (TN)

## Classification
Therapeutic category of drugs in Japan > 2  Agents affecting individual organs > 26  Epidermides > 269  Miscellaneous > 2699  Others
Drug groups > Dermatological agent > DG03243  Atopic dermatitis agent
Drug classes > Dermatological agent > DG03243  Atopic dermatitis agent
Target-based classification of drugs > Enzymes > Hydrolases (EC3) > Phosphodiesterases > PDE4
New drug approvals in Japan [br08318.html] > Drugs with new active ingredients
New drug approvals in the USA, Europe and Japan [br08328.html] > Approval dates by FDA, EMA and PMDA

## Comment
Treatment of atopic dermatitis
Therapeutic category: 2699
Product: D11314<JP>

## Cross-references
CAS: 937782-05-3
PubChem: 384585292
